Caption: Schematic representation of the salt overly sensitive (SOS) pathway for salinity stress response. The SOS pathway regulates the Na+/H+ antiporters. The SS-induced increase in Ca2+ concentration in cytosol and is sensed by SOS3. SOS3 work together with SOS2 and triggers its kinase activity. The SOS2–SOS3 localized in plasma membrane. Then SOS2 phosphorylates SOS1 and triggers its antiporter (Na+/H+) activity assisting Na+ efflux from plant cell.
Paper: Grain Legumes and Fear of Salt Stress: Focus on Mechanisms and Management Strategies. Muhammad Nadeem, et al. Int J Mol Sci. 2019 Feb;20(4):799. PMC6412900, F2
Pathway figure: Schematic representation of the salt overly sensitive (SOS) pathway for salinity stress response
